Molecular mechanisms of action of Nutlins in neuroblastoma cells
Targeting the p53-MDM2 Pathway for Neuroblastoma Therapy: Rays of Hope. Atif Zafar, et al. Cancer Lett. ;496:16-29. PMC8351219, F4

(a) The p53-dependent activity of Nutlins 3 and 3a. Nutlins bind to the p53 binding pocket in MDM2 and inhibit the p53-MDM2 interaction. In addition, Nutlin-3a also inhibits p53 hyperubiquitylation, allowing the re-import of p53 into the nucleus to activate apoptosis. In neuroblastoma cells, Nutlin-3 also activates HIPK2 to increase the phosphorylation of p53 at serine 46, resulting in apoptosis. (b) The p53-independent activity of Nutlins. Nutlin-3 inhibits P-glycoprotein (P-gp) and multidrug resistance protein 1 (MRP1) and increases the sensitivity of cancer cells to chemotherapeutic drugs. Nutlin treatment also decreases VEGF production and angiogenesis in neuroblastoma cells, and blocks the interaction of MDM2 with p73, resulting in increased expression of p73 and PUMA/Noxa to induce apoptosis in neuroblastoma cells.

Candidate Homo sapiens genes, from OCR of the figure and alias matching: HIPK2, MDM2, E2F1
